Network: Mutation-caused aberrant SOD1 to PERK-ATF4 signaling pathway
KEGG network element N01149, Homo sapiens
Type: Variant

Definition
SOD1* -| BIP -| EIF2AK3 -> EIF2S1 -> ATF4 => DDIT3

Steps
(1) SOD1* inhibits BIP (HSPA5).
(2) BIP inhibits EIF2AK3.
(3) EIF2AK3 acts upstream of EIF2S1.
(4) EIF2S1 acts upstream of ATF4.
(5) ATF4 induces expression of DDIT3.

Variants
* 6647v1 (SOD1*)  SOD1 mutation

Genes
* SOD1; superoxide dismutase 1 (GeneID 6647)
* HSPA5; heat shock protein family A (Hsp70) member 5 (GeneID 3309)
* EIF2AK3; eukaryotic translation initiation factor 2 alpha kinase 3 (GeneID 9451)
* EIF2S1; eukaryotic translation initiation factor 2 subunit alpha (GeneID 1965)
* ATF4; activating transcription factor 4 (GeneID 468)
* DDIT3; DNA damage inducible transcript 3 (GeneID 1649)

Network maps
* Unfolded protein response (nt06534)
* Amyotrophic lateral sclerosis (nt06464)
* Pathways of neurodegeneration (nt06466)

Pathways
* Amyotrophic lateral sclerosis (hsa05014)

Diseases
* Amyotrophic lateral sclerosis (ALS) (H00058)

References
* Turner BJ and Atkin JD. ER stress and UPR in familial amyotrophic lateral sclerosis. Curr Mol Med 6:79-86 (2006) doi:10.2174/156652406775574550
* Walker AK and Atkin JD. Stress signaling from the endoplasmic reticulum: A central player in the pathogenesis of amyotrophic lateral sclerosis. IUBMB Life 63:754-63 (2011) doi:10.1002/iub.520
* Ramesh N and Pandey UB. Autophagy Dysregulation in ALS: When Protein Aggregates Get Out of Hand. Front Mol Neurosci 10:263 (2017) doi:10.3389/fnmol.2017.00263
